An enzyme

Reaction:
  D-glucose + NADP+ = D-glucono-1,5-lactone + NADPH + H+

Reactions in KEGG:
  D-Glucose + NADP+ <=> D-Glucono-1,4-lactone + NADPH + H+ (R00301)
  D-Glucose + NADP+ <=> D-Glucono-1,5-lactone + NADPH + H+ (R07147)

Substrates:
  D-glucose; NADP+

Products:
  D-glucono-1,5-lactone; NADPH; H+

This enzyme is glucose 1-dehydrogenase (NADP+).
EC 1.1.1.119
Class: Oxidoreductases > Acting on the CH-OH group of donors > With NAD+ or NADP+ as acceptor
Systematic name: D-glucose:NADP+ 1-oxidoreductase
Also called: nicotinamide adenine dinucleotide phosphate-linked aldohexose dehydrogenase; NADP+-linked aldohexose dehydrogenase; NADP+-dependent glucose dehydrogenase; glucose 1-dehydrogenase (NADP+)

Comment:
  Also oxidizes D-mannose, 2-deoxy-D-glucose and 2-amino-2-deoxy-D-mannose.

History:
  EC 1.1.1.119 created 1972

References:
  Adachi O and Ameyama M. D-Glucose dehydrogenase from Gluconobacter suboxydans. Methods Enzymol 89:159-163 (1982)
  Avigad G et al. Purification and properties of a nicotinamide adenine dinucleotide phosphate-linked aldohexose dehydrogeanse from Gluconobacter cerinus. J Biol Chem 243:1936-41 (1968) PMID:4384672
